Caption: An overview of the Kynurenine pathway (KP). The metabolites highlighted in red (3,HK; 3,HANA; and QUIN) are neurotoxic and KYNA which is highlighted in green is neuroprotective. L,TRP L,Tryptophan; L,KYN L,kynurenine; KYNA Kynurenic acid; 3,HK 3,Hydroxykynurenine; 3,HANA 3,Hydroxyanthranilic acid; QUIN Quinolinic acid; AA Anthranilic acid; IDO indoleamine 2;3,dioxygenase; TDO tryptophan 2;3,dioxygenase; KATs kynurenine aminotransferases; KMO.
Paper: Dynamic changes in metabolites of the kynurenine pathway in Alzheimer’s disease, Parkinson’s disease, and Huntington’s disease: A systematic Review and meta-analysis. Mobina Fathi, et al. Front Immunol. 2022;13:997240. PMC9574226, F7
Pathway figure: Dynamic changes in metabolites of the kynurenine pathway in Alzheimer’s disease, Parkinson’s disease, and Huntington’s disease: A systematic Review and meta-analysis
